D-Arabinonate (cpd00651) in ModelSEED biochemistry

formula C5H9O6, charge -1, mass 165.0; SMILES O=C([O-])[C@@H](O)[C@H](O)[C@H](O)CO; InChIKey QXKAIJAYHKCRRA-JJYYJPOSSA-M

Synonyms: D-Arabinonic acid; D-arabinonic acid; D-arabonate

KEGG C00878; MetaCyc CPD-1114; ChEBI 16157

Formed in:
- H2O + D-Arabinono-1,4-lactone => H+ + D-Arabinonate (rxn01959, EC 3.1.1.30)
Consumed in:
- D-Arabinonate => H2O + 2-Dehydro-3-deoxy-D-pentonate (rxn02172, EC 4.2.1.5)